Equilin
Chrysemys picta, Comparative Toxicogenomics Database, MeSH D004857

Interactions in context:
- Equilin inhibits the reaction [[6-fluorotestosterone co-treated with Norgestrel] binds to and results in increased activity of AR protein] (PMID 33049310)
- Equilin binds to and results in increased activity of ESR1 protein (PMID 33049310)
